Automatic matches of the figure's words to Homo sapiens gene names (unchecked): CTNNB1, MMP9, MDM2, GSK3B, MTOR, CCND1, CDK2, CDK4, CCNE1, CDK6, BAX

Caption: Potential pathway of anti-tumor activity of plumbagin in bladder cancer
Paper: Suppressive effects of plumbagin on the growth of human bladder cancer cells via PI3K/AKT/mTOR signaling pathways and EMT. Renjie Zhang, et al. Cancer Cell Int. 2020;20:520. PMC7590591, F7
Pathway figure: Pathway of anti-tumor activity of plumbagin in bladder cancer
